Kinetic measurements of one enzymatic reaction
Staphylococcus aureus: 2',3'-cyclic-nucleotide 2'-phosphodiesterase (EC 3.1.4.16), rny (Q2FZ08). Source: Phosphodiesterase activity of CvfA is required for virulence in Staphylococcus aureus (PMID 17951247).
  - forward direction; recombinant; pH 9, 37 °C; kcat 0.0014 s^-1, Km(RNA terminal-2',3'-cyclic-phosphate) 1.1e-06 M, concentration(RNA terminal-2',3'-cyclic-phosphate) 0 to 1.5e-06 M, Vmax 2.5e-08 mol s^-1 g^-1

Reaction: H2O + RNA terminal-2',3'-cyclic-phosphate <-> RNA 3'-terminal-phosphate (SABIO-RK)